KLRC4 (Homo sapiens): relations recorded in Comparative Toxicogenomics Database

KLRC4 is affected by 17beta-estradiol [PMID 14699072]; aflatoxin B1 [PMID 21641981]; hydroquinone O-beta-D-glucopyranoside [PMID 17103032]; raloxifene hydrochloride [PMID 14699072]; silicon dioxide [PMID 25895662]; tamoxifen [PMID 14699072]; valproic acid [PMID 29154799].